# 5-dehydro-4-deoxyglucarate dehydratase
KEGG ortholog K01707
Symbol: kdgD
EC: 4.2.1.41

Reactions catalysed
  5-Dehydro-4-deoxy-D-glucarate <=> 2,5-Dioxopentanoate + H2O + CO2 (R02279)

Pathways
  Ascorbate and aldarate metabolism (map00053)
  Metabolic pathways (map01100)

Functional classification
  Enzymes > 4. Lyases > 4.2  Carbon-oxygen lyases > 4.2.1  Hydro-lyases > 4.2.1.41  5-dehydro-4-deoxyglucarate dehydratase

Genes in model organisms
  Bacillus subtilis subsp. subtilis 168: ycbC

Cross-references
  COG: COG0329
  GO: 0047448

References
  Aghaie A et al. New insights into the alternative D-glucarate degradation pathway. J Biol Chem 283:15638-46 (2008) doi:10.1074/jbc.M800487200
